MNXR111549: 7-methylxanthine:oxygen oxidoreductase (demethylating)

Reaction: formaldehyde + xanthine + NADP(+) + H2O = H(+) + 7-methylxanthine + O2 + NADPH
Mass and charge balanced.
Compounds:
- formaldehyde (MNXM1364673; chebi:16842), CH2O, charge 0, SMILES [H]C([H])=O
- xanthine (MNXM174; chebi:17712), C5H4N4O2, charge 0, SMILES O=C1NC(=O)C2=C(NC=N2)N1
- NADP(+) (MNXM5; chebi:58349), C21H25N7O17P3, charge -3, SMILES NC(=O)C1=CC=C[N+]([C@@H]2O[C@H](COP(=O)([O-])OP(=O)([O-])OC[C@H]3O[C@@H](N4C=NC5=C4N=CN=C5N)[C@H](OP(=O)([O-])[O-])[C@@H]3O)[C@@H](O)[C@H]2O)=C1
- H2O (WATER; mnx:WATER), H2O, charge 0, SMILES [H]O[H]
- H(+) (MNXM1; mnx:PROTON), H, charge 1, SMILES [H+]
- 7-methylxanthine (MNXM628; chebi:48991), C6H6N4O2, charge 0, SMILES CN1C=NC2=C1C(=O)NC(=O)N2
- O2 (MNXM735438; chebi:15379), O2, charge 0, SMILES O=O
- NADPH (MNXM738702; chebi:57783), C21H26N7O17P3, charge -4, SMILES NC(=O)C1=CN([C@@H]2O[C@H](COP(=O)([O-])OP(=O)([O-])OC[C@H]3O[C@@H](N4C=NC5=C4N=CN=C5N)[C@H](OP(=O)([O-])[O-])[C@@H]3O)[C@@H](O)[C@H]2O)C=CC1
EC numbers: 1.14.13.128 (7-methylxanthine demethylase)

The same reaction in each source database:
- KEGG R07966 (7-methylxanthine:oxygen oxidoreductase (demethylating)): 7-Methylxanthine + NADPH + H+ + Oxygen <=> Xanthine + NADP+ + Formaldehyde + H2O
- Rhea 30307: 7-methylxanthine + NADPH + O2 + H(+) = xanthine + formaldehyde + NADP(+) + H2O
- ModelSEED rxn07756 (7-methylxanthine:oxygen oxidoreductase (demethylating); 7-methylxanthine demethylase; R07966; heteroxanthine demethylase (NADH); heteroxanthine demethylase (NADPH)): NADPH + O2 + H+ + 7-Methylxanthine = H2O + NADP + Formaldehyde + XAN
- VMH 7MXNTHNOR: Nicotinamide adenine dinucleotide phosphate - reduced + O2 + h + 7-Methylxanthine => Water + Nicotinamide adenine dinucleotide phosphate + formaldehyde + Xanthine
